Curated chemical-gene interactions, Comparative Toxicogenomics Database
Organism: Homo sapiens

The compound results in increased expression of mRNA:
- ACTA2, COL1A1, TGFB1 (PMID 36368619)

The compound results in increased expression of protein:
- ACTA2, COL1A1, TGFB1 (PMID 36368619)

The compound results in increased localization of protein:
- NFATC4 (PMID 16055480)

The compound results in increased phosphorylation of protein:
- SMAD3 (PMID 36368619)

Interactions in context:
- 20-hydroxyeicosa-5(Z),14(Z)-dienoic acid promotes the reaction [the compound results in increased expression of ACTA2 mRNA] (PMID 36368619)
- 20-hydroxyeicosa-5(Z),14(Z)-dienoic acid promotes the reaction [the compound results in increased expression of ACTA2 protein] (PMID 36368619)
- 20-hydroxyeicosa-6(Z),15(Z)-dienoic acid inhibits the reaction [the compound results in increased expression of ACTA2 mRNA] (PMID 36368619)
- 20-hydroxyeicosa-6(Z),15(Z)-dienoic acid inhibits the reaction [the compound results in increased expression of ACTA2 protein] (PMID 36368619)
- 20-hydroxyeicosa-5(Z),14(Z)-dienoic acid promotes the reaction [the compound results in increased expression of COL1A1 mRNA] (PMID 36368619)
- 20-hydroxyeicosa-5(Z),14(Z)-dienoic acid promotes the reaction [the compound results in increased expression of COL1A1 protein] (PMID 36368619)
- 20-hydroxyeicosa-6(Z),15(Z)-dienoic acid inhibits the reaction [the compound results in increased expression of COL1A1 mRNA] (PMID 36368619)
- 20-hydroxyeicosa-6(Z),15(Z)-dienoic acid inhibits the reaction [the compound results in increased expression of COL1A1 protein] (PMID 36368619)
- CYP4A11 protein results in increased chemical synthesis of the compound (PMID 30259074)
- CYP4A11 protein results in increased secretion of the compound (PMID 23747687)
- isoliquiritigenin inhibits the reaction [CYP4A11 protein results in increased secretion of the compound] (PMID 23747687)
- CYP4F2 protein results in increased chemical synthesis of the compound (PMID 30259074)
- CYP4F3 protein alternative form results in increased chemical synthesis of the compound (PMID 30259074)
- CYP4Z1 protein results in increased abundance of the compound (PMID 22841774)
- HET0016 inhibits the reaction [CYP4Z1 protein results in increased abundance of the compound] (PMID 22841774)
- Cyclosporine inhibits the reaction [the compound results in increased localization of NFATC4 protein] (PMID 16055480)
- Tacrolimus inhibits the reaction [the compound results in increased localization of NFATC4 protein] (PMID 16055480)
- 20-hydroxyeicosa-5(Z),14(Z)-dienoic acid promotes the reaction [the compound results in increased phosphorylation of SMAD3 protein] (PMID 36368619)
- 20-hydroxyeicosa-6(Z),15(Z)-dienoic acid inhibits the reaction [the compound results in increased phosphorylation of SMAD3 protein] (PMID 36368619)
- 20-hydroxyeicosa-5(Z),14(Z)-dienoic acid promotes the reaction [the compound results in increased expression of TGFB1 mRNA] (PMID 36368619)
- 20-hydroxyeicosa-5(Z),14(Z)-dienoic acid promotes the reaction [the compound results in increased expression of TGFB1 protein] (PMID 36368619)
- 20-hydroxyeicosa-6(Z),15(Z)-dienoic acid inhibits the reaction [the compound results in increased expression of TGFB1 mRNA] (PMID 36368619)
- 20-hydroxyeicosa-6(Z),15(Z)-dienoic acid inhibits the reaction [the compound results in increased expression of TGFB1 protein] (PMID 36368619)
- UGT1A1 protein results in increased glucuronidation of the compound (PMID 15231852)
- UGT1A4 protein results in increased glucuronidation of the compound (PMID 15231852)
- UGT2B7 protein results in increased glucuronidation of the compound (PMID 15231852)

Effects on cell and tissue processes:
- [shuanghuang shengbai affects arachidonic acid metabolic process] which affects the abundance of the compound, in Lung, Cell Line, Tumor, Serum (PMID 36933457)
- the compound results in increased cell death, in Kidney Tubules, Proximal, Epithelial Cells, Cell Line (PMID 26558470)
- the compound promotes the reaction [Cisplatin results in increased lactate dehydrogenase activity], in Kidney Tubules, Proximal, Epithelial Cells, Cell Line (PMID 26558470)
- the compound results in increased lactate dehydrogenase activity, in Kidney Tubules, Proximal, Epithelial Cells, Cell Line (PMID 26558470)
- the compound results in increased positive regulation of cell population proliferation, in Liver, Cell Line (PMID 36368619)

Compound: 20-hydroxy-5,8,11,14-eicosatetraenoic acid (MeSH C055987)
